RAB11FIP5 (Homo sapiens): relations recorded in Comparative Toxicogenomics Database
This database curates links between chemicals and genes. Its gene-to-gene pairs are inferred by rule, often only because both genes are linked to the same chemical, so the cited papers may not show a direct effect.

RAB11FIP5 has its expression controlled by NOG [PMID 27188386]; TGFB1 [PMID 30165855].
RAB11FIP5 is affected by (-)-epigallocatechin 3-gallate [PMID 22079256]; 17beta-estradiol [PMID 30165855]; CGP 52608 [PMID 28238834]; FR900359 [PMID 37730182]; S-(1,2-dichlorovinyl)-L-cysteine [PMID 35811015]; aristolochic acid A [PMID 33212167]; beauvericin [PMID 32407736]; beta-naphthoflavone [PMID 32858204]; bis(2-ethylhexyl) phthalate [PMID 31163220]; caffeine [PMID 35688186]; cobalt dichloride [PMID 19320972, 19376846, 24386269]; coumarin [PMID 35688186]; cyclosporin A [PMID 20106945, 25562108]; dorsomorphin [PMID 27188386]; enniatin [PMID 32407736]; ivermectin [PMID 32959892]; lead(0) [PMID 28903495]; leflunomide [PMID 28988120, 29427785]; lipopolysaccharide [PMID 35811015]; potassium chromate [PMID 22079256]; sunitinib [PMID 31533062]; temozolomide [PMID 31758290]; thapsigargin [PMID 22378314]; triclosan [PMID 30510588]; tunicamycin [PMID 22378314].
RAB11FIP5 is affected by valproic acid [PMID 19101580, 23179753, 25979313, 26272509, 27188386]; zoledronic acid [PMID 28871336].
RAB11FIP5 is in a complex with RORA.